Organism: Drosophila melanogaster

Receptors in cell-cell communication lists:
1. btl (Fibroblast growth factor receptor homolog 2): listed by FlyPhoneDB, FlyPhoneDB2; FGFR signaling pathway; high rank; annotation
2. htl (Fibroblast growth factor receptor homolog 1): listed by FlyPhoneDB, FlyPhoneDB2; FGFR signaling pathway; high rank; annotation

Ligand: ths